pcsk7 (ZFIN:ZDB-GENE-030131-7293)
Organism: Danio rerio
Type: Gene Ontology causal activity model

Annotated activities:
- pcsk7 acts causally upstream of or within brain development [PMID 24178295]
- pcsk7 acts causally upstream of or within chordate embryonic development [PMID 24178295]
- pcsk7 acts causally upstream of or within otolith development [PMID 24178295]
- pcsk7 acts causally upstream of or within eye development [PMID 24178295]